Relations of Homo sapiens NBPF14 in Comparative Toxicogenomics Database, through Pathway Commons
Pathway Commons computed the links between genes from records about chemicals. Many just mean that two genes share a chemical or a treatment in the cited papers.

NBPF14 has its expression controlled by INS [PMID 28628672].
NBPF14 is affected by 2,3,7,8-tetrachlorodibenzodioxine [PMID 26238291]; 3-isobutyl-1-methyl-7H-xanthine [PMID 28628672]; 4,4'-sulfonyldiphenol [PMID 28628672]; Lactic Acid [PMID 30851411]; N(alpha)-methyl-L-tryptophan [PMID 31054353]; aristolochic acid A [PMID 33212167]; bisphenol A [PMID 28628672]; bisphenol F [PMID 28628672]; cadmium dichloride [PMID 26472689]; cannabidiol [PMID 27918106]; crotonaldehyde [PMID 20471460]; dexamethasone [PMID 28628672]; indometacin [PMID 28628672]; ozone [PMID 35430440]; pesticide [PMID 27406225].